EC 1.14.11.10: pyrimidine-deoxynucleoside 1'-dioxygenase

Reaction catalysed:
- 2'-deoxyuridine + 2-oxoglutarate + O2 = 2-deoxy-D-ribono-1,4-lactone + uracil + succinate + CO2
Other names: deoxyuridine-uridine 1'-dioxygenase; pyrimidine-deoxynucleoside,2-oxoglutarate 1'-dioxygenase
Comments:
- Requires Fe(II) and ascorbate. cf. EC 1.14.11.3.
Class: Oxidoreductases (EC 1.-.-.-) > Acting on paired donors, with incorporation or reduction of molecular oxygen. The oxygen incorporated need not be derived from O2 (EC 1.14.-.-) > With 2-oxoglutarate as one donor, and incorporation of one atom each of oxygen into both donors (EC 1.14.11.-)
Rhea reactions: 2'-deoxyuridine + 2-oxoglutarate + O2 = 2-deoxy-D-ribono-1,4-lactone + uracil + succinate + CO2 (RHEA:23316)
